Fatty acid biosynthesis
Organism: Rattus norvegicus. WikiPathways WP504.
Classified as: fatty acid biosynthetic pathway

The production of fatty acids from acetyl-CoA and NADPH through the use of enzymes known as fatty acid synthases is referred to as fatty acid synthesis. This biological process occurs within the cytoplasm of cells. The majority of acetyl-CoA that is transformed into fatty acids originates from carbohydrates through the glycolytic pathway.

Interactions:
- Pyruvic acid => Oxalacetic acid (catalysed by Pc)
- Pyruvic acid -> [TCA Cycle]
- Oxalacetic acid -> [TCA Cycle]
- [TCA Cycle] -> Citric acid
- Citric acid => Acetyl-CoA (catalysed by Acly)
- Acetyl-CoA => Malonyl-CoA (catalysed by (Acacb, Acaca))
- Acetyl-CoA => Acetyl-ACP (catalysed by Fasn)
- Malonyl-CoA => Malonyl-ACP (catalysed by Fasn)
- Malonyl-ACP => Acetoacetyl-ACP (catalysed by Fasn)
- Acetoacetyl-ACP => beta-hydroxybutyryl (catalysed by Fasn)
- beta-hydroxybutyryl => Crotonoyl-CoA (catalysed by Fasn)
- Crotonoyl-CoA => Butyryl-CoA (catalysed by Fasn)
- Butyryl-CoA => Palmityl-CoA
- Butyryl-CoA => Malonyl-CoA (dashed line)
- Palmityl-CoA => Palmitic acid (catalysed by Fasn)
- Palmitic acid => 3-ketoacyl-CoA (catalysed by Acaa2)
- 3-ketoacyl-CoA => 3-L-Hydroxyacyl-CoA (catalysed by Hadhsc)
- 3-L-Hydroxyacyl-CoA => trans-delta2-enoyl-CoA (catalysed by (Ech1, Echdc2, Echdc3, Echs1, Echdc1))
- trans-delta2-enoyl-CoA => Acyl-CoA (n+2) (catalysed by (Mecr, Pecr, Decr1))
- Acyl-CoA (n+2) => Long-Chain fatty acid (catalysed by Scd1)
- Long-Chain fatty acid => Fatty acid CoA (catalysed by (Acsl1, Acsl3, Acsl4, Acsl5, Acsl6, Acas2 (Acss2)))
- Fatty acid CoA -> [Triacylglyceride Synthesis] (dashed line)
- Acetyl-ACP => Acetyl-synthase (this step catalyses Fasn)
- Acetyl-synthase => Acetoacetyl-ACP

Genes and proteins (22): Acsl1, Ech1, Echdc2, Fasn, Echdc3, Acacb, Acaca, Acsl3, Echs1, Scd, Acly, Mecr, Acsl4, Acsl5, Hadh, Echdc1, Acsl6, Acss2, Pc, Pecr, Decr1, Acaa2

Metabolites: Palmitic acid, 3-L-Hydroxyacyl-CoA, beta-hydroxybutyryl, Citric acid, Acyl-CoA (n+2), Crotonoyl-CoA, trans-delta2-enoyl-CoA, Acetyl-ACP, Acetoacetyl-ACP, Palmityl-CoA, Butyryl-CoA, Acetyl-CoA, Malonyl-ACP, 3-ketoacyl-CoA, Malonyl-CoA, Long-Chain fatty acid, Pyruvic acid, Fatty acid CoA, Oxalacetic acid, Acetyl-synthase

Linked pathways: Triacylglyceride Synthesis; TCA Cycle
Diagram labels: Mitochondrion; 6 iterations; less than 6 iterations